Regulator: ZNF763 (zinc finger protein 763)
Species: Homo sapiens
Database: CollecTRI2
Regulator class: DNA-binding transcription factor
Content: signed links from curated resources and from text mining of abstracts (ExTRI2); counts in brackets are statements of an increase or a decrease

Activated targets (22):
- ABCB1 (ATP binding cassette subfamily B member 1): ExTRI2; PMID 7908518, 8098026, 1683350
- AKT3 (AKT serine/threonine kinase 3): ExTRI2; PMID 32918782
- APOB (apolipoprotein B): ExTRI2; PMID 2254327
- BLK (BLK proto-oncogene, Src family tyrosine kinase): ExTRI2; PMID 8195169
- CDKN1A (cyclin dependent kinase inhibitor 1A): ExTRI2; PMID 9817279
- CHD4 (chromodomain helicase DNA binding protein 4): ExTRI2; PMID 33301730
- CYBB (cytochrome b-245 beta chain): ExTRI2; PMID 8798551, 8083361
- FUS (FUS DNA/RNA binding protein): ExTRI2; PMID 31632968
- HBB (hemoglobin subunit beta): ExTRI2; PMID 8943307
- HLA-DRA (major histocompatibility complex, class II, DR alpha): ExTRI2; PMID 3143110
- HNRNPK (heterogeneous nuclear ribonucleoprotein K): ExTRI2; PMID 7876260
- IGHD (immunoglobulin heavy constant delta): ExTRI2; PMID 2044953
- IL2 (interleukin 2): ExTRI2 (2 up, 0 down); PMID 1339390, 8397339, 7982959
- IL6 (interleukin 6): ExTRI2; PMID 1380488
- LAMC1 (laminin subunit gamma 1): ExTRI2; PMID 8702563
- MPST (mercaptopyruvate sulfurtransferase): ExTRI2; PMID 12871026
- POLA1 (DNA polymerase alpha 1, catalytic subunit): ExTRI2 (3 up, 0 down); PMID 225121, 11894920, 837935
- PRKDC (protein kinase, DNA-activated, catalytic subunit): ExTRI2; PMID 9679063
- SFTPB (surfactant protein B): ExTRI2; PMID 8522191
- SNORA73A (small nucleolar RNA, H/ACA box 73A): ExTRI2; PMID 6316655
- SST (somatostatin): ExTRI2; PMID 2564679
- WRN (WRN RecQ like helicase): ExTRI2; PMID 14499497

Repressed targets (8):
- PEG3 (paternally expressed 3): ExTRI2; PMID 34048454, 24391757
- IL5 (interleukin 5): ExTRI2; PMID 11152655
- CGA (glycoprotein hormones, alpha polypeptide): ExTRI2 (0 up, 2 down); PMID 12177069, 10403838
- ABCA1 (ATP binding cassette subfamily A member 1): ExTRI2; PMID 27577210, 22311493
- SPN (sialophorin): ExTRI2 (1 up, 1 down); PMID 11722429
- DENND4A (DENN domain containing 4A): ExTRI2; PMID 7880838
- MYC (MYC proto-oncogene, bHLH transcription factor): ExTRI2 (1 up, 1 down); PMID 7479028, 7880838, 1588953, 8538052, 9660959
- RHO (rhodopsin): ExTRI2; PMID 26974343

Targets with no sign in the literature, given a positive sign by the database's default rules (45):
- PDGFA (platelet derived growth factor subunit A): ExTRI2; PMID 8486717, 7890673
- ENO1 (enolase 1): ExTRI2; PMID 17595061
- ZNF35 (zinc finger protein 35): ExTRI2; PMID 8477855
- ANXA2 (annexin A2): ExTRI2; PMID 8200445
- DIRAS1 (DIRAS family GTPase 1): ExTRI2; PMID 2821540
- CENPB (centromere protein B): ExTRI2; PMID 2698830
- TPM1 (tropomyosin 1): ExTRI2; PMID 7866428
- IKZF1 (IKAROS family zinc finger 1): ExTRI2; PMID 21765978
- MEIOB (meiosis specific with OB-fold): ExTRI2; PMID 30838384
- SOX9 (SRY-box transcription factor 9): ExTRI2; PMID 25233956
- MYT1 (myelin transcription factor 1): ExTRI2; PMID 8530187
- ZNF714 (zinc finger protein 714): ExTRI2; PMID 37958512
- MYB (MYB proto-oncogene, transcription factor): ExTRI2; PMID 2109024
- HP (haptoglobin): ExTRI2; PMID 2787245, 16453892
- S100B (S100 calcium binding protein B): ExTRI2; PMID 15304345
- PARP1 (poly(ADP-ribose) polymerase 1): ExTRI2; PMID 2506850, 9707099
- A2M (alpha-2-macroglobulin): ExTRI2; PMID 7706306
- DNMT1 (DNA methyltransferase 1): ExTRI2; PMID 11104769
- BDNF (brain derived neurotrophic factor): ExTRI2; PMID 21565403
- NOS1 (nitric oxide synthase 1): ExTRI2; PMID 11960979
- IFNG (interferon gamma): ExTRI2; PMID 28843559
- CENPA (centromere protein A): ExTRI2; PMID 7883764
- MAP3K8 (mitogen-activated protein kinase kinase kinase 8): ExTRI2; PMID 7713325
- EDN1 (endothelin 1): ExTRI2; PMID 2388628
- NUCKS1 (nuclear casein kinase and cyclin dependent kinase substrate 1): ExTRI2; PMID 37582772
- CBX5 (chromobox 5): ExTRI2; PMID 8864858
- IFNB1 (interferon beta 1): ExTRI2; PMID 3205717
- H19 (H19 imprinted maternally expressed transcript): ExTRI2; PMID 18632606
- PUM3 (pumilio RNA binding family member 3): ExTRI2; PMID 34407138
- AIRE (autoimmune regulator): ExTRI2; PMID 11533054
- NEFH (neurofilament heavy chain): ExTRI2; PMID 1331673, 1475189
- TPPP3 (tubulin polymerization promoting protein family member 3): ExTRI2; PMID 10617144
- CP (ceruloplasmin): ExTRI2; PMID 10933728
- HMOX1 (heme oxygenase 1): ExTRI2; PMID 16816389
- HBD (hemoglobin subunit delta): ExTRI2; PMID 9388948
- CNBP (CCHC-type zinc finger nucleic acid binding protein): ExTRI2; PMID 8142309
- NRGN (neurogranin): ExTRI2; PMID 10617144
- APTX (aprataxin): ExTRI2; PMID 17276982
- HMGA2 (high mobility group AT-hook 2): ExTRI2; PMID 35687119
- USP5 (ubiquitin specific peptidase 5): ExTRI2; PMID 22283393
- PRPH (peripherin): ExTRI2; PMID 1639068
- MECOM (MDS1 and EVI1 complex locus): ExTRI2; PMID 8321231
- CENPC (centromere protein C): ExTRI2; PMID 7883764
- HMGB1 (high mobility group box 1): ExTRI2; PMID 33042328, 35526247, 24504744, 26049171, 19009026, 19588230, 31158358, 23883808
- FOS (Fos proto-oncogene, AP-1 transcription factor subunit): ExTRI2; PMID 2176154, 8276234
